Reactions and enzymes of one metabolic pathway
1. delta-tocotrienol = 6-geranylgeranyl-2-methylbenzene-1,4-diol
   enzyme: tocopherol cyclase (EC 5.5.1.24) [Arabidopsis thaliana VTE1]
   note: natural substrates
   ids: MetaCyc RXN-14921; BRENDA BR50793
2. S-adenosyl-L-methionine + delta-tocotrienol = S-adenosyl-L-homocysteine + beta-tocotrienol
   enzyme: tocopherol C-methyltransferase (EC 2.1.1.95) [Arabidopsis thaliana VTE4]
   note: natural substrates
   ids: MetaCyc RXN-14919; BRENDA BR52802
3. gamma-tocotrienol = 6-geranylgeranyl-2,3-dimethylbenzene-1,4-diol
   enzyme: tocopherol cyclase (EC 5.5.1.24) [Arabidopsis thaliana VTE1]
   note: natural substrates
   ids: MetaCyc RXN-14922; BRENDA BR50794,BS427883
4. S-adenosyl-L-methionine + gamma-tocotrienol = S-adenosyl-L-homocysteine + alpha-tocotrienol
   enzyme: tocopherol C-methyltransferase (EC 2.1.1.95) [Arabidopsis thaliana VTE4]
   note: natural substrates
   ids: MetaCyc RXN-14918; BRENDA BR52801
5. S-adenosyl-L-methionine + 6-geranylgeranyl-2-methylbenzene-1,4-diol = S-adenosyl-L-homocysteine + 6-geranylgeranyl-2,3-dimethylbenzene-1,4-diol
   enzyme: 2-methyl-6-phytyl-1,4-hydroquinone methyltransferase (EC 2.1.1.295) [Arabidopsis thaliana VTE3]
   note: natural substrates
   ids: MetaCyc RXN-14917; BRENDA BR50941
6. geranylgeranyl diphosphate + homogentisate = diphosphate + 6-geranylgeranyl-2-methylbenzene-1,4-diol + CO2
   enzyme: homogentisate phytyltransferase (EC 2.5.1.115) [Arabidopsis thaliana HPT1]; homogentisate geranylgeranyltransferase (EC 2.5.1.116)
   note: natural substrates
   ids: MetaCyc RXN-14929; SABIO-RK 16162; BRENDA BR50959
Gene names in square brackets are Swiss-Prot proteins with that EC number.

Pathway: vitamin E biosynthesis (tocotrienols) (MetaCyc pathway; reactions matched in BKMS-react)